ZNF22: innate immunity interactions
Curated in InnateDB. Organism: Homo sapiens.

- APP physically associates with ZNF22 (physical association). protein array, PMID 21832049